D-serine degradation

Organism: Arabidopsis thaliana
Source: AraCyc PMN 17

Steps:
1. D-serine => 2-aminoprop-2-enoate + H2O (RXN-15581)
   no enzyme is linked to this step in the database
2. 2-aminoprop-2-enoate => 2-iminopropanoate (RXN-15124; spontaneous)
3. 2-iminopropanoate + H2O => pyruvate + ammonium (EC 3.5.99.10; RXN-15127; spontaneous)
   enzyme: 2-iminobutanoate/2-iminopropanoate deaminase, encoded by AT3G20390

Genes (2): AT3G20390, SR

Identifier: PWY0-1535
Pathway class: D-Amino Acid Degradation
Part of: D-serine metabolism
References: PMID 19249065, 1090588, 4574697, 14216615, 16483618, 17937657

Summary:
Supporting evidence for this pathway in Arabidopsis thaliana col: Enzyme(s) that catalyzes one or more of the key reactions in this pathway were predicted in Arabidopsis thaliana col. Summary from MetaCyc: D-Amino acids are synthesized by amino acid racemases. In bacteria D-serine is produced by the general-specificity EC 5.1.1.18. Eukaryotes have a serine-specific enzyme, EC 5.1.1.10, [PMID 19249065] (see serine racemization). Many bacterial species, such as Escherichia coli, are able to utilize D-serine as the sole source of arbon and nitrogen for growth [PMID 1090588]. D-serine also has a bacteriostatic effect due to its effect on the biosynthesis of L-serine and pantothenate [PMID 4574697]. Detoxification of D-serine and its utilization as a carbon and nitrogen source are accomplished by a single enzyme, EC 4.3.1.18 [PMID 14216615]. D-serine ammonia-lyase, which is induced by D-serine, catalyzes the deamination of D-serine to form pyruvate and ammonia [PMID 13271312, 14216615, 14216616]. Recently, it has been shown that the ability to utilize and/or detoxify D-serine plays a role in pathogenesis by certain pathogenic bacteria [PMID 12823810, 17088369, 17785472, 19674114]. The vertebrate brain contains significant amounts of D-serine which has a role in N-methyl-D-aspartate receptor function. In the mammalian brain D-serine, produced from L-serine by a bifunctional serine racemase/D-serine dehydratase, is mainly degraded by EC 1.4.3.3. Plants, like mammals, have a bifunctional serine racemase/D-serine dehydratase [PMID 16483618]. In the avian brain D-amino acid oxidase is not expressed and D-serine is degraded by EC 4.3.1.18. In other avian tissues both enzymes are present [PMID 17254537, 21676877]. D-serine dehydratase has also been identified in yeast [PMID 17937657].
